STAT1+STAT3
Organism: Homo sapiens
Identifier: complex of P40763_P42224

Regulation collected from pathway and interaction resources:
- JAK2 (Tyrosine-protein kinase JAK2) activates STAT1+STAT3 [SIGNOR; PMID 15526160]
- Signalling regulators without a cited paper, each activates STAT1+STAT3: JAK3 [KEGG-MEDICUS]

Intercellular roles and location: intracellular